Reaction: H2O + 3-Hydroxybenzoyl-CoA + ATP + Reduced acceptor <-> 3-Hydroxycyclohexa-1,5-diene-1-carbonyl-CoA + ADP + Acceptor + Phosphate (SABIO-RK)

Thauera aromatica: enzyme (EC 1.3.99.n1).
  - H2O + 3-Hydroxybenzoyl-CoA + ATP + Reduced acceptor => 3-Hydroxycyclohexa-1,5-diene-1-carbonyl-CoA + ADP + Acceptor + Phosphate; pH 7.3, 37 °C; concentration(3-Hydroxybenzoyl-CoA) 0 to 0.0005 M, concentration(ATP) 0.005 M, concentration(Reduced acceptor) 0.001 M, Km(3-Hydroxybenzoyl-CoA) 2e-05 to 3e-05 M